MNXR148679: acyl-CoA:1-alkyl-sn-glycero-3-phosphate 2-O-acyltransferase

Reaction: 1-O-alkyl-2-acyl-sn-glycero-3-phosphate + CoA = Acyl-CoA + a 1-O-alkyl-sn-glycero-3-phosphate
Not balanced or not checked.
EC numbers: 2.3.1.-

The same reaction in each source database:
- KEGG R04361 (acyl-CoA:1-alkyl-sn-glycero-3-phosphate 2-O-acyltransferase): Acyl-CoA + 1-Alkyl-sn-glycero-3-phosphate <=> CoA + 2-Acyl-1-alkyl-sn-glycero-3-phosphate
